Curated chemical-gene interactions, Comparative Toxicogenomics Database
Organism: organism not stated

Interactions in context:
- the compound binds to and results in decreased activity of HTR2A protein (PMID 10764922)

Compound: Methiothepin (MeSH D008719)
